TAAR1: pathway-derived functional interactions
Reactome functional interaction network. Organism: Homo sapiens.

TAAR1 is acted on by [catalysis, same complex, shared input] GNAS, GNB1, GNG2.
TAAR1 is acted on by [catalysis, shared input] ADORA2B.